# ZFAND2A
Organism: Homo sapiens
Identifier: Q8N6M9
Protein name: AN1-type zinc finger protein 2A

Regulation collected from pathway and interaction resources:
HSF1 (Heat shock factor protein 1) induces transcription of ZFAND2A [ExTRI, NTNU.Curated, ReMap, DoRothEA confidence D; PMID 20185824, 24619424]
HSF2 (Heat shock factor protein 2) represses transcription of ZFAND2A [ExTRI, NTNU.Curated; PMID 24619424]

Intercellular roles and location: intracellular